SPATA31H1 (Homo sapiens): relations recorded in Comparative Toxicogenomics Database

SPATA31H1 is affected by Licochalcone B [PMID 33647349]; aflatoxin B1 [PMID 27153756]; benzo[a]pyrene [PMID 27901495, 32234424]; cannabidiol [PMID 27918106]; endosulfan [PMID 26615145]; tris(2-butoxyethyl) phosphate [PMID 29024780]; urethane [PMID 28818685].